Kdm1a (MGI:MGI:1196256)
Organism: Mus musculus
Type: Gene Ontology causal activity model

Annotated activities:
- Kdm1a has FAD-dependent H3K4me/H3K4me3 demethylase activity [direct assay: PMID 24843136]
- Kdm1a has chromatin binding; input Ccne1; occurs in future neurohypophysis [direct assay: PMID 17392792]
- Kdm1a has chromatin binding; input Hey1; occurs in future neurohypophysis [direct assay: PMID 17392792]
- Kdm1a has chromatin binding; input Tshb; occurs in future neurohypophysis [direct assay: PMID 17392792]
- Kdm1a has chromatin binding; input Pou1f1; occurs in future neurohypophysis [direct assay: PMID 17392792]
- Kdm1a has chromatin binding; input Prl; occurs in future neurohypophysis [direct assay: PMID 17392792]
- Kdm1a has chromatin binding [sequence orthology: PMID 24217620]
- Kdm1a has histone H3K4 demethylase activity [sequence orthology: PMID 24217620]
- Kdm1a acts causally upstream of or within regulation of protein localization [sequence orthology: PMID 24217620]
- Kdm1a acts causally upstream of or within cellular response to UV [sequence orthology: PMID 24217620]
- Kdm1a acts causally upstream of or within regulation of neurogenesis [genetic interaction: PMID 25018020]
- Kdm1a acts causally upstream of or within cellular response to gamma radiation [sequence orthology: PMID 24217620]
- Kdm1a acts causally upstream of or within neuron projection extension [genetic interaction: PMID 25018020]
- Kdm1a acts causally upstream of or within negative regulation of neurogenesis [mutant phenotype: PMID 25018020]
- Kdm1a acts causally upstream of or within DNA repair-dependent chromatin remodeling [direct assay: PMID 24217620]
- Kdm1a acts causally upstream of or within pituitary gland development (results in development of future neurohypophysis) [mutant phenotype: PMID 17392792]
- Kdm1a acts causally upstream of or within regulation of double-strand break repair via homologous recombination [sequence orthology: PMID 24217620]
- Kdm1a acts causally upstream of or within positive regulation of transcription by RNA polymerase II [mutant phenotype: PMID 17392792]
- Kdm1a acts causally upstream of or within positive regulation of protein ubiquitination [sequence orthology: PMID 24217620]
- Kdm1a acts causally upstream of or within cell differentiation (occurs in future neurohypophysis) [mutant phenotype: PMID 17392792]
- Kdm1a acts causally upstream of or within negative regulation of transcription by RNA polymerase II (input Hey1) [mutant phenotype: PMID 17392792]
- Kdm1a acts causally upstream of or within negative regulation of transcription by RNA polymerase II (input Gh) [mutant phenotype: PMID 17392792]
- Kdm1a has protein binding; input Jade2 [physical interaction: PMID 25018020]
- Kdm1a has protein binding; input Ctbp1 [physical interaction: PMID 17392792]
- Kdm1a has protein binding; input Rcor1 [physical interaction: PMID 24843136]
- Kdm1a has protein binding; input Zeb1 [physical interaction: PMID 17392792]
- Kdm1a has protein binding; input Rcor2 [physical interaction: PMID 24843136]
- Kdm1a has protein binding; input Lcor [physical interaction: PMID 17392792]
- Kdm1a has protein binding; input Rbpj [physical interaction: PMID 17392792]
- Kdm1a has protein binding; input Rcor3 [physical interaction: PMID 24843136]
Other statements:
- Kdm1a (part of DNA repair complex) [sequence orthology: PMID 24217620]
- Kdm1a (part of protein-containing complex) [sequence orthology: PMID 24217620]